Regulon: PhnF regulon
Organism: Rhodococcus erythropolis PR4
Source: RegPrecise 3
Regulator type: Transcription factor
Size: 7 genes in 2 operons
Method: comparative genomics reconstruction; positions are relative to the first gene's start codon
Biological process: Phosphonate utilization; 2-aminoethylphosphonate utilization
Regulator family: GntR/Others
Regulator locus tag: RER_25650
Regulog: PhnF - Nocardiaceae

Regulated operons:
Operon COG0665-phnX-phnS-phnT-phnU-phnV
  Sites: TTCGGTCTATACCAAT at -78 (score 5.4); ATTGGTCTAGACCAAA at -31 (score 6.1)
  COG0665 (RER_25640): Putative FAD dependent oxidoreductase
  phnX (RER_25630): Phosphonoacetaldehyde hydrolase (EC 3.11.1.1)
  phnS (RER_25620): Probable 2-aminoethylphosphonate ABC transporter, periplasmic protein
  phnT (RER_25610): Probable 2-aminoethylphosphonate ABC transporter, ATP-binding proteinin
  phnU (RER_25600): Probable 2-aminoethylphosphonate ABC transporter, permease protein 1
  phnV (RER_25590): Probable 2-aminoethylphosphonate ABC transporter, permease protein 2
Operon phnF
  Sites: TTTGGTCTAGACCAAT at -81 (score 6.1); ATTGGTATAGACCGAA at -34 (score 5.4)
  phnF (RER_25650): Transcriptional regulator for phosphonate utilization, GntR family
